Septum site determination
Organism: Escherichia coli. WikiPathways WP3538.
Classified as: regulatory pathway

In Escherichia coli, division site selection is regulated in part by the Min-protein system. Oscillations of the Min proteins from pole to pole every approximately 40 sec have been revealed by in vivo studies of GFP fusions. The dynamic oscillatory structures produced by the Min proteins, including a ring of MinE protein, compact polar zones of MinD, and zebra-striped oscillations in filamentous cells, remain unexplained. We show that the Min oscillations, including mutant phenotypes, can be accounted for by in vitro-observed interactions involving MinD and MinE, with a crucial role played by the rate of nucleotide exchange. Recent discoveries suggest that protein oscillations may play a general role in proper chromosome and plasmid partitioning. (Huang KC et al. 2003)

Interactions (the order is not curated; it follows the arrows of the diagram):
1. MinE binds MinD
2. MinD is converted to MinD
3. MinD leads to Phosphate
4. MinD leads to MinD
5. MinE leads to MinE

Also drawn, without a connecting line: ADP; ATP; MinD

Genes and proteins (2): minD, minE

Metabolites: Phosphate (HMDB0001429), ADP (HMDB0001341), ATP (HMDB0000538)

Diagram labels: E.coli cytoplasm; cell membrane
References:
- Huang KC et al. (2003) Dynamic structures in Escherichia coli: spontaneous formation of MinE rings and MinD polar zones. Proc Natl Acad Sci U S A. PMID 14569005